MNXR104524: Omega-3 desaturase (18:3(9Z,12Z,15Z)/16:0) (SQDG)

Reaction: Sulfoquinovosyldiacylglycerol (1-(9Z,12Z)-octadecadienoyl,2-hexadecanoyl, 18:2(9Z,12Z)/16:0) (MNXM146625) + an oxidized ferredoxin [iron-sulfur] cluster (MNXM178) + O2 (MNXM735438) + 4 NADPH (MNXM738702) = Sulfoquinovosyldiacylglycerol (1-(9Z,12Z,15Z)-octadecatrienoyl,2-hexadecanoyl, 18:3(9Z,12Z,15Z)/16:0) (MNXM147311) + a reduced ferredoxin [iron-sulfur] cluster (MNXM169) + 4 NADP(+) (MNXM5) + 2 H2O (WATER)
Not balanced or not checked.
Compounds:
- Sulfoquinovosyldiacylglycerol (1-(9Z,12Z)-octadecadienoyl,2-hexadecanoyl, 18:2(9Z,12Z)/16:0) (MNXM146625; biggM:sqdg1829Z12Z160)
- an oxidized ferredoxin [iron-sulfur] cluster (MNXM178; metacycM:Oxidized-ferredoxins), Fe2S2*8, charge 2, SMILES [*][*][Fe+3]1([*][*])[S-2][Fe+3]([*][*])([*][*])[S-2]1
- O2 (MNXM735438; chebi:15379), O2, charge 0, SMILES O=O
- NADPH (MNXM738702; chebi:57783), C21H26N7O17P3, charge -4, SMILES NC(=O)C1=CN([C@@H]2O[C@H](COP(=O)([O-])OP(=O)([O-])OC[C@H]3O[C@@H](N4C=NC5=C4N=CN=C5N)[C@H](OP(=O)([O-])[O-])[C@@H]3O)[C@@H](O)[C@H]2O)C=CC1
- Sulfoquinovosyldiacylglycerol (1-(9Z,12Z,15Z)-octadecatrienoyl,2-hexadecanoyl, 18:3(9Z,12Z,15Z)/16:0) (MNXM147311; biggM:sqdg1839Z12Z15Z160)
- a reduced ferredoxin [iron-sulfur] cluster (MNXM169; metacycM:Reduced-ferredoxins), Fe2S2*8, charge 1, SMILES [*][*][Fe+2]1([*][*])[S-2][Fe+3]([*][*])([*][*])[S-2]1
- NADP(+) (MNXM5; chebi:58349), C21H25N7O17P3, charge -3, SMILES NC(=O)C1=CC=C[N+]([C@@H]2O[C@H](COP(=O)([O-])OP(=O)([O-])OC[C@H]3O[C@@H](N4C=NC5=C4N=CN=C5N)[C@H](OP(=O)([O-])[O-])[C@@H]3O)[C@@H](O)[C@H]2O)=C1
- H2O (WATER; mnx:WATER), H2O, charge 0, SMILES [H]O[H]

The same reaction in each source database:
- BiGG SQDGW3DS1839Z12Z15Z160 (Omega-3 desaturase (18:3(9Z,12Z,15Z)/16:0) (SQDG)): Reduced ferredoxin + 2 H2O H2O + 4 Nicotinamide adenine dinucleotide phosphate + Sulfoquinovosyldiacylglycerol (1-(9Z,12Z,15Z)-octadecatrienoyl,2-hexadecanoyl, 18:3(9Z,12Z,15Z)/16:0) = Oxidized ferredoxin + 4 Nicotinamide adenine dinucleotide phosphate - reduced + O2 O2 + Sulfoquinovosyldiacylglycerol (1-(9Z,12Z)-octadecadienoyl,2-hexadecanoyl, 18:2(9Z,12Z)/16:0)
- ModelSEED rxn35091 (omega-3 desaturase (18:3(9Z,12Z,15Z)/16:0) (SQDG); R_SQDGW3DS1839Z12Z15Z160): 4 NADPH + O2 + Oxidizedferredoxin + Sulfoquinovosyldiacylglycerol (1-(9Z,12Z)-octadecadienoyl,2-hexadecanoyl, 18:2(9Z,12Z)/16:0) = 2 H2O + 4 NADP + Reducedferredoxin + Sulfoquinovosyldiacylglycerol (1-(9Z,12Z,15Z)-octadecatrienoyl,2-hexadecanoyl, 18:3(9Z,12Z,15Z)/16:0)
